D-alanine degradation in Shigella dysenteriae serotype 1 (strain Sd197)

Class: Amino-acid degradation

Sub-pathway: NH(3) and pyruvate from D-alanine
Step 1 of 1: D-amino acid dehydrogenase, gene dadA (SDY_1226), UniProt Q32H27, EC 1.4.99.-
  a D-alpha-amino acid + A + H2O = a 2-oxocarboxylate + AH2 + NH4(+) [RHEA:18125]
  Cofactors: FAD
